MNXR204974: reaction in the MetaNetX namespace

Reaction: Gly-Tyr (MNXM740894) [side 1] = Gly-Tyr (MNXM740894) [side 2]
Mass and charge balanced. Transport between compartments.
Compounds:
- Gly-Tyr (MNXM740894; chebi:73517), C11H14N2O4, charge 0, SMILES NCC(=O)N[C@@H](CC1=CC=C(O)C=C1)C(=O)O

The same reaction in each source database:
- VMH GLYTYRtex: Glycyl-L-tyrosine [extracellular] => Glycyl-L-tyrosine [periplasm]
